A KEGG ortholog group

This ortholog is small nucleolar RNA SNORD113/114.
KEGG ortholog K27132
Symbol: SNORD113_114

## Genes in model organisms
- Homo sapiens (human): 124903418, 124903419, 124903420, 124903421, 124903422, SNORD113-1, SNORD113-2, SNORD113-3, SNORD113-4, SNORD113-5, SNORD113-6, SNORD113-7, SNORD113-8, SNORD113-9, SNORD114-1, SNORD114-2, SNORD114-3, SNORD114-4, SNORD114-5, SNORD114-6, SNORD114-7, SNORD114-8, SNORD114-9, SNORD114-10, SNORD114-11, SNORD114-12, SNORD114-13, SNORD114-14, SNORD114-15, SNORD114-16, SNORD114-17, SNORD114-18, SNORD114-19, SNORD114-20, SNORD114-21, SNORD114-22, SNORD114-23, SNORD114-24, SNORD114-25, SNORD114-26, SNORD114-27, SNORD114-28, SNORD114-29, SNORD114-30, SNORD114-31
- Mus musculus (house mouse): Gm26922, DQ267100, DQ267101, DQ267102, Gm23736, Gm25854, Gm25357, Gm23787, Gm22205, Gm24564, AF357425
- Rattus norvegicus (rat): 120093343, 120093406, 120093410, 120097973
